Organism: Staphylococcus aureus (strain USA300 / TCH1516)

Member: 7-cyano-7-deazaguanine synthase, gene queC (USA300HOU_0735), UniProt A8YZY3, EC 6.3.4.20
  7-carboxy-7-carbaguanine + NH4(+) + 2 ATP => 7-cyano-7-carbaguanine + 2 AMP + 2 diphosphate + 2 H(+) [RHEA:27982]
  7-carboxy-7-carbaguanine + ATP + H(+) => 7-carboxyadenylyl-7-carbaguanine + diphosphate [RHEA:85175]
  7-carboxyadenylyl-7-carbaguanine + NH4(+) => 7-amido-7-carbaguanine + AMP + 2 H(+) [RHEA:85179]
  7-amido-7-carbaguanine + ATP => 7-iminomethyladenylyl-7-carbaguanine + diphosphate [RHEA:85183]
  7-iminomethyladenylyl-7-carbaguanine => 7-cyano-7-carbaguanine + AMP + H(+) [RHEA:85187]
  Cofactors: Zn(2+)
  Function: Catalyzes the ATP-dependent conversion of 7-carboxy-7-deazaguanine (CDG) to 7-cyano-7-deazaguanine (preQ(0)).
  Evidence for the pathway: by sequence model

Pathway: 7-cyano-7-deazaguanine biosynthesis (purine metabolism) in Staphylococcus aureus (strain USA300 / TCH1516).
